EC 3.5.5.7: Aliphatic nitrilase (BRENDA) (part 4 of 4)
Reaction: R-CN + 2 H2O = R-COOH + NH3

Organic solvents:
- Methanol (activity assay in presence of 10% v/v); Rhodococcus rhodochrous [Yeom 2008]

Crystal structure:
- molecular modeling of enzyme and docking studies using aromatic and aliphatic nitrile substrates; Rhodococcus rhodochrous [Yeom 2008]
- vapor diffusion method, using 15% (w/v) PEG 5000MME, 1 mM dithiothreitol, 3% tascimate and 100 mM HEPES, pH 6.8; Synechocystis sp. [Zhang 2014]

Cloning:
- DNA sequence determination and analysis; Meyerozyma guilliermondii [Dias 2000]
- DNA sequence determination and analysis, overexpression in Escherichia coli; Acidovorax facilis [Chauhan 2003]
- expressed in Escherichia coli; Pyrococcus abyssi, Synechocystis sp. [Mueller 2006, Mukherjee 2006]
- expressed in Escherichia coli BL21 (DE3) cells; Fusarium proliferatum [Yusuf 2015]
- expressed in Escherichia coli BL21(DE3) cells; uncultured bacterium, Synechocystis sp. [Bayer 2011, Zhang 2014]
- expressed in Escherichia coli Rosetta (DE3) cells; Cereibacter sphaeroides [Wang 2014]
- expressed in Escherichia coli strain ER2566; Rhodococcus rhodochrous [Yeom 2008]
- expression in Escherichia coli; Comamonas testosteroni, Pyrococcus abyssi, Rhodococcus rhodochrous, Pseudomonas fluorescens, Achromobacter denitrificans, Pannonibacter carbonis [Levy-Schil 1995, Mueller 2006, Luo 2008, Kim 2009, Novikov 2017, Liu 2019]
- expression in Escherichia coli Rosetta2(DE3); Bradyrhizobium japonicum [Han 2015]
- overexpressed in Escherichia coli BL21(DE3); Cupriavidus necator [Fan 2017]
- overproduction in Escherichia coli; Rhodococcus rhodochrous [Kobayashi 1992]

Purification:
- 3-step procedure, partially, 10.9fold; Pseudomonas sp. [Dhillon 1999]
- ammonium sulfate precipitation and gel filtration; Synechocystis sp. [Mukherjee 2006]
- HisTrap HP 9 column chromatography; Rhodococcus rhodochrous [Yeom 2008]
- Ni-NTA column chromatography; Fusarium proliferatum [Yusuf 2015]
- Ni-NTA column chromatography and Superdex 200 gel filtration; uncultured bacterium [Bayer 2011]
- Ni-NTA column chromatography, and gel filtration; Cereibacter sphaeroides [Wang 2014]
- Ni2+ affinity column chromatography and Superdex 75 gel filtration; Synechocystis sp. [Zhang 2014]
- Q-Sepharose Fast Flow column chromatography and Sephadex PD-10 column gel filtration; Pyrococcus abyssi [Mueller 2006]

Application:
- biotechnology (enzyme can be recombinantly produced in high yield and at mild reaction conditions, the robust enzyme can be a suitable biocatalyst for industrial applications); Acidovorax facilis [Chauhan 2003]
- environmental protection (Candida guilliermondii UFMG-Y65 might be useful for the bioremediation of environments contaminated with nitriles); Meyerozyma guilliermondii [Dias 2000]
- industry (nitrilase is a promising biocatalyst in industrial production of various pharmaceuticals and fine chemicals. The combination of gene engineering, enzyme engineering, protein modification, as well as process engineering would be an efficient strategy for significant improvement of the catalytic properties of nitrilases and broadening the range of industrial applications for nitrilases); Rhodococcus rhodochrous [Shen 2021]
- industry (the enzyme is a potential candidate for industrial applications for biosynthesis of carboxylic acid); Thermotoga maritima [Chen 2015]
- industry (the enzyme is a promising biocatalyst for mild nitrile hydrolysis); Pannonibacter carbonis [Liu 2019]
- industry (the enzyme is engineered for the commercial production of 3-hydroxyvaleric acid); Acidovorax facilis [Thuku 2009]
- industry (the high chemical specificity and frequent enantioselectivity of nitrilases makes them attractive biocatalysts for the production of fine chemicals and pharmaceutical intermediates. Nitrilases are also used in the treatment of toxic industrial effluent and cyanide remediation); Rhodococcus rhodochrous [Thuku 2009]
- industry (under optimized conditions, using the fed-batch reaction mode, total of 1050 mM 3-cyanopyridine is hydrolyzed completely in 20.8 h with eight substrate feedings, yielding 129.2 g/l production of nicotinic acid and thus showing a potential for industrial application); Cupriavidus necator [Fan 2017]
- synthesis (Candida guilliermondii UFMG-Y65 and the isolated enzyme, respectively, might be useful for the bioproduction of amides and acids); Meyerozyma guilliermondii [Dias 2000]
- synthesis (an efficient, scaleable synthesis of ethyl (R)-4-cyano-3-hydroxybutyrate, a potential intermediate in the synthesis of Atorvastatin (Lipitor) involves nitrilase-catalyzed desymmetrization of 3-hydroxyglutaronitrile); Pseudomonas fluorescens [Bergeron 2006]
- synthesis (biotransformation of acrylonitrile by thermophilic nitrilase from Streptomyces sp. MTCC 7546. Enzyme converts nitriles to acids without the formation of amides. Immobilization of whole cells in agar-agar or beads allows for 25 cycles at 50°C with conversion of 71% of acrylonitrile to acid at 6 h and 100% conversion at 3 h by free cells); Streptomyces sp. [Nigam 2009]
- synthesis (the enzyme catalyzes the hydrolysis of 3-aminopropionitrile at high substrate concentration up to 3 M, and optimal pH 7.3 and temperature 30°C. However, with the increase of substrate concentration, 3-aminopropanamide is formed, reaching 33% at the substrate concentration of 3 M. A tandem reaction strategy is developed by introducing the aspartate ammonia-lyase-catalyzed amination of fumarate, which utilizes the by-product ammonia as the amino donor in the formation of aspartic acid. Formation of 3-aminopropanamide is significantly inhibited with its amount being reduced from 33% to 3%. The tandem reaction strategy of removing the byproduct ammonia might offer a possibility of producing x02-alanine and L-aspartic acid in one process if the problem in the separation of these two products was solved); Bradyrhizobium japonicum [Han 2015]
- synthesis (the enzyme is a potential candidate for industrial applications for biosynthesis of carboxylic acid); Thermotoga maritima [Chen 2015]
- synthesis (under optimized conditions, using the fed-batch reaction mode, total of 1050 mM 3-cyanopyridine is hydrolyzed completely in 20.8 h with eight substrate feedings, yielding 129.2 g/l production of nicotinic acid and thus showing a potential for industrial application); Cupriavidus necator [Fan 2017]

Names used:
- Candida guilliermondii is the teleomorph of Pichia guilliermondii NRRL Y-2075; Meyerozyma guilliermondii [Dias 2000]
- the enzyme belongs to branch 1.4 of the superfamily of nitrilases, overview; Arabidopsis thaliana [Brenner 2002]
- the enzyme belongs to the superfamily of nitrilases, branch 1.2 aliphatic nitrilases, overview; Rhodococcus rhodochrous [Brenner 2002]
- BjNIT3397; Bradyrhizobium japonicum [Han 2015]
- cyanoalanine hydratase/nitrilase; Arabidopsis thaliana [Brenner 2002]
- NIT; Synechocystis sp. [Zhang 2014]
- NIT1; uncultured bacterium [Bayer 2011]
- Nit4; Arabidopsis thaliana [Brenner 2002]
- NitA; Pseudomonas fluorescens [Brunner 2018]
- nitC1; Achromobacter denitrificans [Novikov 2017]
- nitC2; Achromobacter denitrificans [Novikov 2017]
- NitPf5; Pseudomonas fluorescens [Kim 2009]
- nitrilase; Pseudomonas sp., Acidovorax facilis [Dhillon 1999, Chauhan 2003]
- nitrile hydratase/amidase; Alcaligenes sp., Rhodococcus erythropolis [He 2011]
- PaCNit; Pannonibacter carbonis [Liu 2019]
- REH16; Cupriavidus necator [Fan 2017]

KM (mM):
- 0.98 Benzonitrile mutant enzyme W146Y, at pH 7.0 and 30°C; Synechocystis sp. [Zhang 2014]
- 1.13 2-Cyanopyridine mutant enzyme W146Y, at pH 7.0 and 30°C; Synechocystis sp. [Zhang 2014]
- 1.21 Benzonitrile wild type enzyme, at pH 7.0 and 30°C; Synechocystis sp. [Zhang 2014]
- 1.26 2-Cyanopyridine mutant enzyme W146F, at pH 7.0 and 30°C; Synechocystis sp. [Zhang 2014]
- 1.26 Benzonitrile mutant enzyme W146F, at pH 7.0 and 30°C; Synechocystis sp. [Zhang 2014]
- 1.3 2-Cyanopyridine mutant enzyme W146H, at pH 7.0 and 30°C; Synechocystis sp. [Zhang 2014]
- 1.33 Benzonitrile mutant enzyme W146H, at pH 7.0 and 30°C; Synechocystis sp. [Zhang 2014]
- 1.47 2-Cyanopyridine wild type enzyme, at pH 7.0 and 30°C; Synechocystis sp. [Zhang 2014]
- 10.77 Fumaronitrile mutant enzyme W146Y, at pH 7.0 and 30°C; Synechocystis sp. [Zhang 2014]
- 11.06 Fumaronitrile mutant enzyme W146H, at pH 7.0 and 30°C; Synechocystis sp. [Zhang 2014]
- 11.45 Fumaronitrile mutant enzyme W146F, at pH 7.0 and 30°C; Synechocystis sp. [Zhang 2014]
- 3.16 3-Cyanopyridine mutant enzyme W146Y, at pH 7.0 and 30°C; Synechocystis sp. [Zhang 2014]
- 3.2 3-Cyanopyridine wild type enzyme, at pH 7.0 and 30°C; Synechocystis sp. [Zhang 2014]
- 3.94 3-Cyanopyridine mutant enzyme W146H, at pH 7.0 and 30°C; Synechocystis sp. [Zhang 2014]
- 4.41 3-Cyanopyridine mutant enzyme W146F, at pH 7.0 and 30°C; Synechocystis sp. [Zhang 2014]
- 7.95 2-butenenitrile wild type enzyme, at pH 7.0 and 30°C; Synechocystis sp. [Zhang 2014]
- 9.01 Fumaronitrile wild type enzyme, at pH 7.0 and 30°C; Synechocystis sp. [Zhang 2014]
- 9.16 2-butenenitrile mutant enzyme W146F, at pH 7.0 and 30°C; Synechocystis sp. [Zhang 2014]

Specific activity (µmol/min/mg):
- 0.05 mutant enzyme W146F, with 2-butenenitrile as substrate, at pH 7.0 and 30°C; Synechocystis sp. [Zhang 2014]
- 0.29 wild type enzyme, with 2-butenenitrile as substrate, at pH 7.0 and 30°C; Synechocystis sp. [Zhang 2014]
- 0.68 wild type enzyme, with 3-cyanopyridine as substrate, at pH 7.0 and 30°C; Synechocystis sp. [Zhang 2014]
- 0.97 wild type enzyme, with benzonitrile as substrate, at pH 7.0 and 30°C; Synechocystis sp. [Zhang 2014]
- 1 mutant enzyme W146F, with benzonitrile as substrate, at pH 7.0 and 30°C; Synechocystis sp. [Zhang 2014]
- 1.18 mutant enzyme W146Y, with benzonitrile as substrate, at pH 7.0 and 30°C; Synechocystis sp. [Zhang 2014]
- 1.47 mutant enzyme W146H, with benzonitrile as substrate, at pH 7.0 and 30°C; Synechocystis sp. [Zhang 2014]
- 1.57 mutant enzyme W146Y, with fumaronitrile as substrate, at pH 7.0 and 30°C; Synechocystis sp. [Zhang 2014]
- 1.6 mutant enzyme W146F, with 3-cyanopyridine as substrate, at pH 7.0 and 30°C; Synechocystis sp. [Zhang 2014]
- 1.69 mutant enzyme W146Y, with 3-cyanopyridine as substrate, at pH 7.0 and 30°C; Synechocystis sp. [Zhang 2014]
- 1.82 mutant enzyme W146H, with 3-cyanopyridine as substrate, at pH 7.0 and 30°C; Synechocystis sp. [Zhang 2014]
- 1.85 mutant enzyme W146F, with fumaronitrile as substrate, at pH 7.0 and 30°C; Synechocystis sp. [Zhang 2014]
- 1.95 mutant enzyme W146H, with fumaronitrile as substrate, at pH 7.0 and 30°C; Synechocystis sp. [Zhang 2014]
- 2.7 wild type enzyme, with 2-cyanopyridine as substrate, at pH 7.0 and 30°C; Synechocystis sp. [Zhang 2014]
- 2.72 mutant enzyme W146H, with 2-cyanopyridine as substrate, at pH 7.0 and 30°C; Synechocystis sp. [Zhang 2014]
- 2.93 mutant enzyme W146F, with 2-cyanopyridine as substrate, at pH 7.0 and 30°C; Synechocystis sp. [Zhang 2014]
- 3.08 mutant enzyme W146Y, with 2-cyanopyridine as substrate, at pH 7.0 and 30°C; Synechocystis sp. [Zhang 2014]
- 3.2 wild type enzyme, with fumaronitrile as substrate, at pH 7.0 and 30°C; Synechocystis sp. [Zhang 2014]

kcat (1/s):
- 0.03 2-butenenitrile mutant enzyme W146F, at pH 7.0 and 30°C; Synechocystis sp. [Zhang 2014]
- 0.19 2-butenenitrile wild type enzyme, at pH 7.0 and 30°C; Synechocystis sp. [Zhang 2014]
- 0.45 3-Cyanopyridine wild type enzyme, at pH 7.0 and 30°C; Synechocystis sp. [Zhang 2014]
- 0.65 Benzonitrile wild type enzyme, at pH 7.0 and 30°C; Synechocystis sp. [Zhang 2014]
- 0.67 Benzonitrile mutant enzyme W146F, at pH 7.0 and 30°C; Synechocystis sp. [Zhang 2014]
- 0.79 Benzonitrile mutant enzyme W146Y, at pH 7.0 and 30°C; Synechocystis sp. [Zhang 2014]
- 0.98 Benzonitrile mutant enzyme W146H, at pH 7.0 and 30°C; Synechocystis sp. [Zhang 2014]
- 1.07 3-Cyanopyridine mutant enzyme W146F, at pH 7.0 and 30°C; Synechocystis sp. [Zhang 2014]
- 1.13 3-Cyanopyridine mutant enzyme W146Y, at pH 7.0 and 30°C; Synechocystis sp. [Zhang 2014]
- 1.21 3-Cyanopyridine mutant enzyme W146H, at pH 7.0 and 30°C; Synechocystis sp. [Zhang 2014]
- 1.8 2-Cyanopyridine wild type enzyme, at pH 7.0 and 30°C; Synechocystis sp. [Zhang 2014]
- 1.81 2-Cyanopyridine mutant enzyme W146H, at pH 7.0 and 30°C; Synechocystis sp. [Zhang 2014]
- 1.95 2-Cyanopyridine mutant enzyme W146F, at pH 7.0 and 30°C; Synechocystis sp. [Zhang 2014]
- 15.13 Fumaronitrile wild type enzyme, at pH 7.0 and 30°C; Synechocystis sp. [Zhang 2014]
- 2.05 2-Cyanopyridine mutant enzyme W146Y, at pH 7.0 and 30°C; Synechocystis sp. [Zhang 2014]
- 7.42 Fumaronitrile mutant enzyme W146Y, at pH 7.0 and 30°C; Synechocystis sp. [Zhang 2014]
- 8.75 Fumaronitrile mutant enzyme W146F, at pH 7.0 and 30°C; Synechocystis sp. [Zhang 2014]
- 9.22 Fumaronitrile mutant enzyme W146H, at pH 7.0 and 30°C; Synechocystis sp. [Zhang 2014]

kcat/KM (1/mM/s):
- 0.00328 2-butenenitrile mutant enzyme W146F, at pH 7.0 and 30°C; Synechocystis sp. [Zhang 2014]
- 0.0239 2-butenenitrile wild type enzyme, at pH 7.0 and 30°C; Synechocystis sp. [Zhang 2014]
- 0.141 3-Cyanopyridine wild type enzyme, at pH 7.0 and 30°C; Synechocystis sp. [Zhang 2014]
- 0.243 3-Cyanopyridine mutant enzyme W146F, at pH 7.0 and 30°C; Synechocystis sp. [Zhang 2014]
- 0.307 3-Cyanopyridine mutant enzyme W146H, at pH 7.0 and 30°C; Synechocystis sp. [Zhang 2014]
- 0.357 3-Cyanopyridine mutant enzyme W146Y, at pH 7.0 and 30°C; Synechocystis sp. [Zhang 2014]
- 0.531 Benzonitrile mutant enzyme W146F, at pH 7.0 and 30°C; Synechocystis sp. [Zhang 2014]
- 0.537 Benzonitrile wild type enzyme, at pH 7.0 and 30°C; Synechocystis sp. [Zhang 2014]
- 0.689 Fumaronitrile mutant enzyme W146Y, at pH 7.0 and 30°C; Synechocystis sp. [Zhang 2014]
- 0.737 Benzonitrile mutant enzyme W146H, at pH 7.0 and 30°C; Synechocystis sp. [Zhang 2014]
- 0.764 Fumaronitrile mutant enzyme W146F, at pH 7.0 and 30°C; Synechocystis sp. [Zhang 2014]
- 0.806 Benzonitrile mutant enzyme W146Y, at pH 7.0 and 30°C; Synechocystis sp. [Zhang 2014]
- 0.834 Fumaronitrile mutant enzyme W146H, at pH 7.0 and 30°C; Synechocystis sp. [Zhang 2014]
- 1.224 2-Cyanopyridine wild type enzyme, at pH 7.0 and 30°C; Synechocystis sp. [Zhang 2014]
- 1.392 2-Cyanopyridine mutant enzyme W146H, at pH 7.0 and 30°C; Synechocystis sp. [Zhang 2014]
- 1.548 2-Cyanopyridine mutant enzyme W146F, at pH 7.0 and 30°C; Synechocystis sp. [Zhang 2014]
- 1.679 Fumaronitrile wild type enzyme, at pH 7.0 and 30°C; Synechocystis sp. [Zhang 2014]
- 1.814 2-Cyanopyridine mutant enzyme W146Y, at pH 7.0 and 30°C; Synechocystis sp. [Zhang 2014]

References:
[Kobayashi 1992] Kobayashi, M.; Yanak, N.; Nagasawa, T.; Yamada, H. Primary structure of an aliphatic nitrile-degrading enzyme, aliphatic nitrilase, from Rhodococcus rhodocrous K22 and expression of its gene and identification of its active site residue (1992), Biochemistry, 31, 9000-9007.
[Levy-Schil 1995] Levy-Schil, S.; Soubrier, F.; Crutz-Le Coq, A.M.; Faucher, D.; Crouzet, J.; Petre, D. Aliphatic nitrilase from a soil-isolated Comamonas testosteroni sp.: gene cloning and overexpression, purification and primary structure (1995), Gene, 161, 15-20.
[Dhillon 1999] Dhillon, J.; Chhatre, S.; Shanker, R.; Shivaraman, N. Transformation of aliphatic and aromatic nitriles by a nitrilase from Pseudomonas sp. (1999), Can. J. Microbiol., 45, 811-815.
[Chauhan 2003] Chauhan, S.; Wu, S.; Blumerman, S.; Fallon, R.D.; Gavagan, J.E.; DiCosimo, R.; Payne, M.S. Purification, cloning, sequencing and over-expression in Escherichia coli of a regioselective aliphatic nitrilase from Acidovorax facilis 72W (2003), Appl. Microbiol. Biotechnol., 61, 118-122.
[Dias 2000] Dias, J.C.T.; Rezende, R.P.; Rosa, C.A.; Lachance, M.A.; Linardi, V.R. Enzymatic degradation of nitriles by a Candida guilliermondii UFMG-Y65 (2000), Can. J. Microbiol., 46, 525-531.
[Brenner 2002] Brenner, C. Catalysis in the nitrilase superfamily (2002), Curr. Opin. Struct. Biol., 12, 775-782.
[Bergeron 2006] Bergeron, S.; Chaplin, D.A.; Edwards, J.H.; Ellis, B.S.; Hill, C.L.; Holt-Tiffin, K.; Knight, J.R.; Mahoney, T.; Osborne, A.P.; Ruecroft, G. Nitrilase-catalyzed desymmetrization of 3-hydroxyglutaronitrile: preparation of a statin side-chain intermediate (2006), Org. Proc. Res. Dev., 10, 661-665.
[Mueller 2006] Mueller, P.; Egorova, K.; Vorgias, C.E.; Boutou, E.; Trauthwein, H.; Verseck, S.; Antranikian, G. Cloning, overexpression, and characterization of a thermoactive nitrilase from the hyperthermophilic archaeon Pyrococcus abyssi (2006), Protein Expr. Purif., 47, 672-681.
[Yeom 2008] Yeom, S.J.; Kim, H.J.; Lee, J.K.; Kim, D.E.; Oh, D.K. A determinant residue of substrate specificity in nitrilase from Rhodococcus rhodochrous ATCC 33278 for aliphatic and aromatic nitriles (2008), Biochem. J., 415, 401-407.
[Mukherjee 2006] Mukherjee, C.; Zhu, D.; Biehl, E.R.; Hua, L. Exploring the synthetic applicability of a cyanobacterium nitrilase as catalyst for nitrile hydrolysis (2006), Eur. J. Org. Chem., 23, 5238-5242.
[Luo 2008] Luo, H.; Fan, L.; Chang, Y.; Ma, J.; Yu, H.; Shen, Z. Gene cloning, overexpression, and characterization of the nitrilase from Rhodococcus rhodochrous tg1-A6 in E. coli (2008), Appl. Biochem. Biotechnol., 160, 393-400.
[Kim 2009] Kim, J.S.; Tiwari, M.K.; Moon, H.J.; Jeya, M.; Ramu, T.; Oh, D.K.; Kim, I.W.; Lee, J.K. Identification and characterization of a novel nitrilase from Pseudomonas fluorescens Pf-5 (2009), Appl. Microbiol. Biotechnol., 83, 273-283.
[Nigam 2009] Nigam, V.K.; Khandelwal, A.K.; Gothwal, R.K.; Mohan, M.K.; Choudhury, B.; Vidyarthi, A.S.; Ghosh, P. Nitrilase-catalysed conversion of acrylonitrile by free and immobilized cells of Streptomyces sp. (2009), J. Biosci., 34, 21-26.
[Bayer 2011] Bayer, S.; Birkemeyer, C.; Ballschmiter, M. A nitrilase from a metagenomic library acts regioselectively on aliphatic dinitriles (2011), Appl. Microbiol. Biotechnol., 89, 91-98.
[Thuku 2009] Thuku, R.; Brady, D.; Benedik, M.; Sewell, B. Microbial nitrilases: Versatile, spiral forming, industrial enzymes (2009), J. Appl. Microbiol., 106, 703-727.
[He 2011] He, Y.C.; Ma, C.L.; Xu, J.H.; Zhou, L. A high-throughput screening strategy for nitrile-hydrolyzing enzymes based on ferric hydroxamate spectrophotometry (2011), Appl. Microbiol. Biotechnol., 89, 817-823.
[Yusuf 2015] Yusuf, F.; Rather, I.A.; Jamwal, U.; Gandhi, S.G.; Chaubey, A. Cloning and functional characterization of nitrilase from Fusarium proliferatum AUF-2 for detoxification of nitriles (2015), Funct. Integr. Genomics, 15, 413-424.
[Zhang 2014] Zhang, L.; Yin, B.; Wang, C.; Jiang, S.; Wang, H.; Yuan, Y.A.; Wei, D. Structural insights into enzymatic activity and substrate specificity determination by a single amino acid in nitrilase from Synechocystis sp. PCC6803 (2014), J. Struct. Biol., 188, 93-101.
[Wang 2014] Wang, H.; Li, G.; Li, M.; Wei, D.; Wang, X. A novel nitrilase from Rhodobacter sphaeroides LHS-305: cloning, heterologous expression and biochemical characterization (2014), World J. Microbiol. Biotechnol., 30, 245-252.
[Novikov 2017] Novikov, A.; Riabchenko, L.; Leonova, T.; Larikova, G.; Lavrov, K.; Glinskii, S.; Yanenko, A. Bacterial strain Alcaligenes denitrificans C-32 containing two nitrilases with different substrate specificities (2017), Appl. Biochem. Microbiol., 53, 786-791 .
[Fan 2017] Fan, H.; Chen, L.; Sun, H.; Wang, H.; Ren, Y.; Wei, D. A novel nitrilase from Ralstonia eutropha H16 and its application to nicotinic acid production (2017), Bioprocess Biosyst. Eng., 40, 1271-1281 .
[Liu 2019] Liu, D.; Xi, L.; Han, D.; Dou, K.; Su, S.; Liu, J. Cloning, expression, and characterization of a novel nitrilase, PaCNit, from Pannonibacter carbonis Q4.6 (2019), Biotechnol. Lett., 41, 583-589 .
[Chen 2015] Chen, Z.; Chen, H.; Ni, Z.; Tian, R.; Zhang, T.; Jia, J.; Yang, S. Expression and characterization of a novel nitrilase from hyperthermophilic bacterium Thermotoga maritima MSB8 (2015), J. Microbiol. Biotechnol., 25, 1660-1669 .
[Han 2015] Han, C.; Yao, P.; Yuan, J.; Duan, Y.; Feng, J.; Wang, M.; Wu, Q.; Zhu, D. Nitrilase-catalyzed hydrolysis of 3-aminopropionitrile at high concentration with a tandem reaction strategy for shifting the reaction to beta-alanine formation (2015), J. Mol. Catal. B, 115, 113-118 .
[Brunner 2018] Brunner, S.; Eppinger, E.; Fischer, S.; Groening, J.; Stolz, A. Conversion of aliphatic nitriles by the arylacetonitrilase from Pseudomonas fluorescens EBC191 (2018), World J. Microbiol. Biotechnol., 34, 91 .
[Shen 2021] Shen, J.D.; Cai, X.; Liu, Z.Q.; Zheng, Y.G. Nitrilase a promising biocatalyst in industrial applications for green chemistry (2021), Crit. Rev. Biotechnol., 41, 72-93.